# ACBP5, acyl-CoA binding protein 5 (Arabidopsis thaliana)

Lipid-related gene in the LIPID MAPS Proteome Database (LMP009779). Gene ID 832825. UniProt Q8RWD9.

Synonyms: acyl-CoA binding protein 5; F15A18.90; F15A18_90
Alternate names: acyl-CoA binding protein 5
Function: Binds medium- and long-chain acyl-CoA esters with very high affinity. Can interact in vitro with oleoyl-CoA, barely with palmitoyl-CoA, but not with arachidonyl-CoA. May function as an intracellular carrier of acyl-CoA esters (By similarity). {ECO:0000250}.
Induction: Up-regulated in the light and down-regulated in constant darkness.
Similarity: Belongs to the ACBP family. {ECO:0000305}.
Similarity: Contains 1 ACB (acyl-CoA-binding) domain. {ECO:0000255 PROSITE-ProRule:PRU00573}.
Similarity: Contains 6 Kelch repeats. {ECO:0000305}.
Subcellular Location: Cytoplasm {ECO:0000269 PubMed:18773301}.
Tissue Specificity: Expressed in roots, stems, leaves, flowers and siliques. {ECO:0000269 PubMed:15604682}.
GO function: fatty-acyl-CoA binding (IDA); lipid binding (IEA)
GO process: lipid transport (IDA); response to light stimulus (TAS)
GO component: cytosol (IDA)
Domains: Acyl-CoA-binding protein, ACBP; FERM/acyl-CoA-binding protein, 3-helical bundle; Kelch-type beta propeller